Equation: 5,6,7,8-tetrahydromethanopterin + formaldehyde = 5,10-methylenetetrahydromethanopterin + H2O
Left side:
- 5,6,7,8-tetrahydromethanopterin [5,6,7,8-tetrahydromethanopterin(3−)]: CHEBI:58103; formula C30H42N6O16P, charge -3; SMILES C[C@@H]1Nc2nc(N)[nH]c(=O)c2N[C@H]1[C@@H](C)Nc1ccc(C[C@H](O)[C@H](O)[C@H](O)CO[C@H]2O[C@H](COP(=O)([O-])O[C@@H](CCC(=O)[O-])C(=O)[O-])[C@@H](O)[C@H]2O)cc1
- formaldehyde: CHEBI:16842; formula CH2O, charge 0; SMILES C=O
Right side:
- 5,10-methylenetetrahydromethanopterin [5,10-methylenetetrahydromethanopterin(3−)]: CHEBI:57818; formula C31H42N6O16P, charge -3; SMILES C[C@@H]1Nc2nc(N)[nH]c(=O)c2N2CN(c3ccc(C[C@H](O)[C@H](O)[C@H](O)CO[C@H]4O[C@H](COP(=O)([O-])O[C@@H](CCC(=O)[O-])C(=O)[O-])[C@@H](O)[C@H]4O)cc3)[C@H](C)[C@@H]12
- H2O [water]: CHEBI:15377; formula H2O, charge 0; SMILES O
Reaction SMILES (left to right): [H][C@@]1([C@@H](C)NC2=CC=C(C[C@H](O)[C@H](O)[C@H](O)CO[C@H]3O[C@H](COP(=O)([O-])O[C@@H](CCC(=O)[O-])C(=O)[O-])[C@@H](O)[C@H]3O)C=C2)NC2=C(N=C(N)NC2=O)N[C@H]1C.[H]C([H])=O>>[H][C@]12[C@H](C)NC3=C(C(=O)NC(N)=N3)N1CN(C1=CC=C(C[C@H](O)[C@H](O)[C@H](O)CO[C@H]3O[C@H](COP(=O)([O-])O[C@@H](CCC(=O)[O-])C(=O)[O-])[C@@H](O)[C@H]3O)C=C1)[C@@H]2C.[H]O[H]
Status: approved, chemically balanced.

Enzymes curated in Swiss-Prot (16 proteins, 15 organisms):
- Methanosarcina barkeri (strain Fusaro / DSM 804): faeA (Q46AU8); faeB-hpsB (Q46DY5; experimental; PMID:16075199)
- Methylorubrum extorquens (strain ATCC 14718 / DSM 1338 / JCM 2805 / NCIMB 9133 / AM1) (Methylobacterium extorquens): fae (Q9FA38; experimental; PMID:11073907, PMID:15632161)
- Archaeoglobus fulgidus (strain ATCC 49558 / DSM 4304 / JCM 9628 / NBRC 100126 / VC-16): fae-hps (O28964; by sequence model)
- Methanocaldococcus jannaschii (strain ATCC 43067 / DSM 2661 / JAL-1 / JCM 10045 / NBRC 100440) (Methanococcus jannaschii): fae-hps (Q58842; by sequence model)
- Methanocella arvoryzae (strain DSM 22066 / NBRC 105507 / MRE50): fae-hps (Q0W644; by sequence model)
- Methanococcoides burtonii (strain DSM 6242 / NBRC 107633 / OCM 468 / ACE-M): fae-hps (Q12UK3; by sequence model)
- Methanoculleus marisnigri (strain ATCC 35101 / DSM 1498 / JR1): fae-hps (A3CUG8; by sequence model)
- Methanoregula boonei (strain DSM 21154 / JCM 14090 / 6A8): fae-hps (A7I6C9; by sequence model)
- Methanosarcina acetivorans (strain ATCC 35395 / DSM 2834 / JCM 12185 / C2A): fae-hps (Q8THA9; by sequence model)
- Methanosarcina mazei (strain ATCC BAA-159 / DSM 3647 / Goe1 / Go1 / JCM 11833 / OCM 88) (Methanosarcina frisia): fae-hps (Q8PXE1; by sequence model)
- Methanosphaera stadtmanae (strain ATCC 43021 / DSM 3091 / JCM 11832 / MCB-3): fae-hps (Q2NE86; by sequence model)
- Methanosphaerula palustris (strain ATCC BAA-1556 / DSM 19958 / E1-9c): fae-hps (B8GGX9; by sequence model)
- Methanospirillum hungatei JF-1 (strain ATCC 27890 / DSM 864 / NBRC 100397 / JF-1): fae-hps (Q2FQ74; by sequence model)
- Methanothermobacter thermautotrophicus (strain ATCC 29096 / DSM 1053 / JCM 10044 / NBRC 100330 / Delta H) (Methanobacterium thermoautotrophicum): fae-hps (O27518; by sequence model)
- Methanothrix thermoacetophila (strain DSM 6194 / JCM 14653 / NBRC 101360 / PT) (Methanosaeta thermophila): fae-hps (A0B7U9; by sequence model)

Literature: PMID:15632161, PMID:20528313

Enzyme classification: EC 4.2.1.147, 5,6,7,8-tetrahydromethanopterin hydro-lyase
Cross-references: MetaCyc RXN-2882; KEGG R08058
Rhea entry RHEA:24678.
